# O-Palmitoylglycoprotein
KEGG compound C03422

## Properties
Formula: C20H36N2O4R2

## Reactions
Palmitoyl-CoA + Mucus glycoprotein <=> CoA + O-Palmitoylglycoprotein (R04021, EC 2.3.1.142)

## Comment
Generic compound in reaction hierarchy

## Cross-references
PubChem: 6249
